furylfuramide isomerase
Rhea reaction RHEA:21848

Enzyme classification: EC 5.2.1.6, furylfuramide isomerase
Equation: (E)-2-(2-furyl)-3-(5-nitro-2-furyl)acrylamide = (Z)-2-(2-furyl)-3-(5-nitro-2-furyl)acrylamide
Left side:
- (E)-2-(2-furyl)-3-(5-nitro-2-furyl)acrylamide: CHEBI:15659; formula C11H8N2O5, charge 0; SMILES NC(=O)/C(=C/c1ccc([N+](=O)[O-])o1)c1ccco1
Right side:
- (Z)-2-(2-furyl)-3-(5-nitro-2-furyl)acrylamide: CHEBI:15660; formula C11H8N2O5, charge 0; SMILES NC(=O)/C(=C\c1ccc([N+](=O)[O-])o1)c1ccco1
Reaction SMILES (left to right): NC(=O)/C(=C/C1=CC=C([N+](=O)[O-])O1)C1=CC=CO1>>NC(=O)/C(=C\C1=CC=C([N+](=O)[O-])O1)C1=CC=CO1
Status: approved, chemically balanced.
Gene Ontology function: GO:0047907 furylfuramide isomerase activity
Cross-references: MetaCyc FURYLFURAMIDE-ISOMERASE-RXN; KEGG R04538

Literature: PMID:12827
